Pathway figure: The molecular mechanism of REG3B/REG3A-driven ADM
Paper: REG3A/REG3B promotes acinar to ductal metaplasia through binding to EXTL3 and activating the RAS-RAF-MEK-ERK signaling pathway. Huairong Zhang, et al. Commun Biol. 2021;4:688. PMC8184755, F8

Caption: REG3B/REG3A binds to its receptor, EXTL3 receptor on the acinar cell membrane, and promotes ADM by activating the downstream RAS-RAF-MEK-ERK signaling pathway, in the absence of oncogenic Kras mutation. Targeting REG3B/REG3A, neutralizing its receptor EXTL3, or inhibiting downstream signaling molecules, such as B-RAF (LY3009120) or MEK1/2 (Trametinib), could interrupt the ADM process and potentially prevent early PDAC carcinogenesis.
